ModelSEED biochemistry: EC 1.5.7

7 reactions.

2 H+ + 5-10-Methylenetetrahydrofolate + Reducedferredoxin <=> 5-Methyltetrahydrofolate + Oxidizedferredoxin
  5-methyltetrahydrofolate:ferredoxin oxidoreductase, rxn05942; EC 1.5.7.1
2 H+ + 5-10-Methylenetetrahydrofolate + 2 Reducedferredoxin <=> 5-Methyltetrahydrofolate + 2 Oxidizedferredoxin
  5-methyltetrahydrofolate:ferredoxin oxidoreductase, rxn14396; EC 1.5.7.1; KEGG R01217; not balanced as written (CI:2)
5-Methyltetrahydrofolate + 2 Oxidized-ferredoxins <=> 2 H+ + 5-10-Methylenetetrahydrofolate + 2 Reduced-ferredoxins
  5-methyltetrahydrofolate:ferredoxin oxidoreductase, rxn24034; EC 1.5.7.1; MetaCyc RXN-5061; also called 5,10-methylenetetrahydrofolate reductase; methylenetetrahydrofolate reductase (ferredoxin)
5-Methyltetrahydrofolate + Oxidized-ferredoxins <=> 2 H+ + 5-10-Methylenetetrahydrofolate + Reduced-ferredoxins
  RXN-5061.c.riceexp.Oxidized-ferredoxins_Reduced-ferredoxins, rxn28000; EC 1.5.7.1; not balanced as written (CI:1)
2 Oxidized-ferredoxins + 5-METHYL-THF-GLU-N <=> 2 H+ + METHYLENE-THF-GLU-N + 2 Reduced-ferredoxins
  unnamed reaction, rxn42418; EC 1.5.7.1; MetaCyc RXN-5061
Reduced coenzyme F420 + 2 Oxidizedferredoxin <=> 2 H+ + Coenzyme F420 + 2 Reducedferredoxin
  coenzyme F420:ferredoxin oxidoreductase, rxn40355; EC 1.5.7.2; KEGG R10603; not balanced as written (CI:-2)
2 Oxidized-ferredoxins + Reduced-Factor-F420 <=> 2 H+ + Oxidized-Factor-F420 + 2 Reduced-ferredoxins
  unnamed reaction, rxn46892; EC 1.5.7.2; MetaCyc RXN-15038